Relations of Homo sapiens ARHGAP25 in Comparative Toxicogenomics Database, through Pathway Commons
Pathway Commons computed the links between genes from records about chemicals. Many just mean that two genes share a chemical or a treatment in the cited papers.

ARHGAP25 is affected by 17beta-estradiol [PMID 22217510]; 4,4'-sulfonyldiphenol [PMID 31601247]; Arsenic [PMID 32525701]; CGP 52608 [PMID 28238834]; Resveratrol [PMID 23557933]; aflatoxin B1 [PMID 27153756]; all-trans-retinoic acid [PMID 23724009]; benzo[a]pyrene [PMID 20064835, 27901495]; bisphenol A [PMID 31601247]; fulvestrant [PMID 31601247]; nickel atom [PMID 23195993, 24768652, 25583101]; norethisterone acetate [PMID 22217510]; propanal [PMID 26079696]; silicon dioxide [PMID 23806026, 25895662, 34973136]; sodium arsenite [PMID 34032870].
ARHGAP25 is in a complex with RORA.